Pathway figure: Role of mTOR signalling pathway during protein translation
Paper: mTOR signalling pathway - A root cause for idiopathic autism?. Harsha Ganesan, et al. BMB Rep. 2019 Jul;52(7):424-433. PMC6675248, F3
Possible Homo sapiens genes, matched automatically to the figure's text: ELF3, EIF4E, MTOR

Caption: Role of mTOR signalling pathway during protein translation. Translation initiation at the brain is regulated by various translation initiation factors including eIF3, eIF4A, eIF4B, eIF4G, and cap binding protein eIF4E. Mechanism of mTOR is regulated by either 4E-BP or P70S6K. 4E-BP binds to eIF4E and inhibits the initiation of translation while S6 kinase from P70S6K binds to the 40S ribosomal subunit and leads to truncated protein synthesis in affected regions. Altered translation leads to development of adverse characteristics in the neuronal phenotype of idiopathic autism individuals.
